# HrcA regulon

Organism: Leifsonia xyli subsp. xyli str. CTCB07
Source: RegPrecise 3
Regulator type: Transcription factor
Regulation mode: repressor
Size: 7 genes in 5 operons
Method: comparative genomics reconstruction; positions are relative to the first gene's start codon

Regulated operons:
- groS. Sites: TTGGCACTTACGTTGCGTGACTGCTAA at -106 (score 6); TTAGCACTCTCATCATGAGGTTGCTAA at -59 (score 6). Genes: groS (Lxx19880): Heat shock protein 60 family co-chaperone GroES.
- hsp18. Site: TTAGCACTCTCCATGGGTGAGTGCTAA at -91 (score 7). Genes: hsp18 (Lxx22708): Small heat shock protein 18.
- hsp18. Site: TTAGCACTCTCCATGGGTGAGTGCTAA at -91 (score 7). Genes: hsp18 (Lxx07755): Small heat shock protein 18.
- groL2. Sites: CTTGCACTCCACCGCGACGAGTGCCAG at -104 (score 5.9); TTAGCACTCCGCCTTACCGAGTGCTAA at -70 (score 6.6). Genes: groL2 (Lxx18010): Heat shock protein 60 family chaperone GroEL.
- hrcA-dnaJ-rsmE. Site: TTGGCACTCAGGATCAGCGAGTGCTAA at -49 (score 6.5). Genes: hrcA (Lxx14650): Heat shock response transcriptional regulator HrcA, HrcA family; dnaJ (Lxx14640): Chaperone protein DnaJ; rsmE (Lxx14630): 16S ribosomal RNA methyltransferase.

Biological process: Heat shock response
Effector: Heat shock
Regulator family: HrcA
Regulator locus tag: Lxx14650
Regulog: HrcA - Micrococcineae
